MNXR205320: reaction in the MetaNetX namespace

Reaction: (25R)-5beta-cholestane-3alpha,7alpha,12alpha,26-tetrol [side 1] = (25R)-5beta-cholestane-3alpha,7alpha,12alpha,26-tetrol [side 2]
Mass and charge balanced. Transport between compartments.
Compounds:
- (25R)-5beta-cholestane-3alpha,7alpha,12alpha,26-tetrol (MNXM1104088; chebi:48939), C27H48O4, charge 0, SMILES C[C@@H](CO)CCC[C@@H](C)[C@H]1CC[C@H]2[C@@H]3[C@H](O)C[C@@H]4C[C@H](O)CC[C@]4(C)[C@H]3C[C@H](O)[C@]12C

The same reaction in each source database:
- VMH HMR_1772: 5beta-cholestane-3alpha,7alpha,12alpha,26-tetrol [cytosol] => 5beta-cholestane-3alpha,7alpha,12alpha,26-tetrol [mitochondrion]
